Caption: Proposed pathway for the CYP3A dependent metabolism and bioactivation of lapatinib. Reprinted in part with permission from Bissada, J.E. et al. Drug Metab. Dispos., 2019, 47, 1257–1269. Copyright 2019, ASPET.
Paper: Biotransformation: Impact and Application of Metabolism in Drug Discovery. Julia Shanu-Wilson, et al. ACS Med Chem Lett. 2020 Nov 12;11(11):2087-2107. PMC7667663, F18
Pathway figure: Biotransformation: Impact and Application of Metabolism in Drug Discovery
